Autoimmune Connective Tissue Diseases-Related Pruritus: Proper Diagnosis and Possible Mechanisms
Autoimmune Connective Tissue Diseases-Related Pruritus: Proper Diagnosis and Possible Mechanisms. Lai-San Wong, et al. Diagnostics (Basel). 2022 Jul;12(7):1772. PMC9317505, F1

The possible mechanisms of ACTD-related pruritus. Inflammatory cytokines, such as IL-33 and IL-31, released from keratinocytes and immune cells transduce the itch sensation directly. Meanwhile, other inflammatory cytokines might participate in pruritus transduction through activation of the JAK/STAT pathway. Small-fiber neuropathy and opioid signaling also modulate the perception of pruriception. Therapies targeting the above mediators might reduce the intensity of itch in patient with ACTDs.

Possible Homo sapiens genes, matched automatically to the figure's text: OPRM1, IL6, IL15, IL17A, JAK1, JAK2, JAK3, TYK2, SOAT1, STAT1, STAT2, STAT3, STAT4, STAT6, STAT5A, STAT5B, IL31, IL33
